EC 3.4.21.118: kallikrein 8 (BRENDA) (part 3 of 3)

Konar, A.; Kumar, A.; Maloney, B.; Lahiri, D.; Thakur, M. A serine protease KLK8 emerges as a regulator of regulators in memory Microtubule protein dependent neuronal morphology and PKA-CREB signaling (2018), Sci. Rep., 8, 9928 .
Organisms: Mus musculus
Protein: Klk8 (Q61955)
Function: physiological function (function of kallikrein 8 in regulating the expression of microtubule associated dendrite growth marker microtubule-associated protein (MAP2)c, dendrite architecture and protein kinase A (PKA)-CREB signaling. Knockdown of KLK8 via siRNA transfection in mouse primary hippocampal neurons or via intra-hippocampal administration of KLK8 antisense oligonucleotides in vivo reduces expression of MAP2c, dendrite length, dendrite branching and spine density. The KLK8-mediated MAP2c deficiency in turn inactivates protein kinase A, and downstream transcription factor phosphorylates CREB, leading to downregulation of memory-linked genes and consequent impaired memory consolidation)
Source tissue: hippocampus